superpathway of anthocyanin biosynthesis (from pelargonidin 3-O-glucoside) (MetaCyc pathway; reactions matched in BKMS-react)

-  (EC 2.4.1); flavonol-3-O-glucoside glucosyltransferase (EC 2.4.1.239); anthocyanidin 3-O-glucoside 2''-O-glucosyltransferase (EC 2.4.1.297): UDP-glucose + pelargonidin 3-O-beta-D-glucoside = UDP + pelargonidin 3-O-beta-D-glucosyl-(1-2)-beta-D-glucoside
   note: natural substrates
   ids: KEGG R07877; MetaCyc RXN-8177; BRENDA BS374858
Gene names in square brackets are Swiss-Prot proteins with that EC number.